Left side:
- 11beta,17beta-dihydroxyandrost-4-ene-3-one [11β-hydroxytestosterone]: CHEBI:81481; formula C19H28O3, charge 0; SMILES C[C@]12C[C@H](O)[C@H]3[C@@H](CCC4=CC(=O)CC[C@@]43C)[C@@H]1CC[C@@H]2O
- NAD(+) [NAD(1−)]: CHEBI:57540; formula C21H26N7O14P2, charge -1; SMILES NC(=O)c1ccc[n+]([C@@H]2O[C@H](COP(=O)([O-])OP(=O)([O-])OC[C@H]3O[C@@H](n4cnc5c(N)ncnc54)[C@H](O)[C@@H]3O)[C@@H](O)[C@H]2O)c1
Right side:
- 17beta-hydroxyandrost-4-ene-3,11-dione [11-oxotestosterone]: CHEBI:34133; formula C19H26O3, charge 0; SMILES C[C@]12CC(=O)[C@H]3[C@@H](CCC4=CC(=O)CC[C@@]43C)[C@@H]1CC[C@@H]2O
- NADH [NADH(2−)]: CHEBI:57945; formula C21H27N7O14P2, charge -2; SMILES NC(=O)C1=CN([C@@H]2O[C@H](COP(=O)([O-])OP(=O)([O-])OC[C@H]3O[C@@H](n4cnc5c(N)ncnc54)[C@H](O)[C@@H]3O)[C@@H](O)[C@H]2O)C=CC1
- H(+) [hydron]: CHEBI:15378; formula H, charge 1; SMILES [H+]
Reaction SMILES (left to right): [H][C@@]12CCC3=CC(=O)CC[C@]3(C)[C@@]1([H])[C@@H](O)C[C@]1(C)[C@@H](O)CC[C@@]21[H].NC(=O)C1=CC=C[N+]([C@@H]2O[C@H](COP(=O)([O-])OP(=O)([O-])OC[C@H]3O[C@@H](N4C=NC5=C4N=CN=C5N)[C@H](O)[C@@H]3O)[C@@H](O)[C@H]2O)=C1>>[H][C@@]12CCC3=CC(=O)CC[C@]3(C)[C@@]1([H])C(=O)C[C@]1(C)[C@@H](O)CC[C@@]21[H].NC(=O)C1=CN([C@@H]2O[C@H](COP(=O)([O-])OP(=O)([O-])OC[C@H]3O[C@@H](N4C=NC5=C4N=CN=C5N)[C@H](O)[C@@H]3O)[C@@H](O)[C@H]2O)C=CC1.[H+]
Status: approved, chemically balanced.

Enzymes curated in Swiss-Prot (7 proteins, 7 organisms):
- Danio rerio (Zebrafish) (Brachydanio rerio): hsd11b2, 11-beta-hydroxysteroid dehydrogenase type 2 (F1QLP1; physiological direction left-to-right; experimental; PMID:22796344, PMID:27927697)
- Homo sapiens (Human): HSD11B2, 11-beta-hydroxysteroid dehydrogenase type 2 (P80365; physiological direction left-to-right; experimental; PMID:22796344, PMID:23685396, PMID:27927697)
- Mus musculus (Mouse): Hsd11b2, 11-beta-hydroxysteroid dehydrogenase type 2 (P51661; physiological direction left-to-right; experimental; PMID:22796344)
- Bos taurus (Bovine): HSD11B2, 11-beta-hydroxysteroid dehydrogenase type 2 (O77667; physiological direction left-to-right; by similarity)
- Oryctolagus cuniculus (Rabbit): HSD11B2, 11-beta-hydroxysteroid dehydrogenase type 2 (P51976; physiological direction left-to-right; by similarity)
- Ovis aries (Sheep): HSD11B2, 11-beta-hydroxysteroid dehydrogenase type 2 (P50168; physiological direction left-to-right; by similarity)
- Rattus norvegicus (Rat): Hsd11b2, 11-beta-hydroxysteroid dehydrogenase type 2 (P50233; physiological direction left-to-right; by similarity)

Literature: PMID:23685396, PMID:22796344, PMID:27927697

These participants make up RHEA:69368: 11beta,17beta-dihydroxyandrost-4-ene-3-one + NAD(+) = 17beta-hydroxyandrost-4-ene-3,11-dione + NADH + H(+)
Gene Ontology function: GO:0070523 11-beta-hydroxysteroid dehydrogenase (NAD+) activity
Specific form of: an 11beta-hydroxysteroid + NAD(+) = an 11-oxosteroid + NADH + H(+) (RHEA:53116)
